Ubiquitin cascade
Ubiquitination regulation of inflammatory responses through NF-κB pathway. Yunbing Wu, et al. Am J Transl Res. 2018;10(3):881-891. PMC5883129, F1

Ubiquitin cascade produces diverse ubiquitin chains that can affect different varieties of cellular processes. Ubiquitin-activating enzyme (E1) transfers ubiquitin to ubiquitin-conjugated enzyme (E2) with an ATP participation. Ubiquitin ligase (E3) then transfers the ubiquitin molecule to the substrate. Repeating this sequence of ubiquitin transfer results in a variety of length of the ubiquitin chain, K48 and K63-linked polyubiquitin chain bring into their biological function. K63- and K48-mediated polyubiquitination play an important role in a large number of biological and pathological functions by NF-κB signaling pathway.

Possible Homo sapiens genes, matched automatically to the figure's text: PELI1, TRIM62, TRAF6
